entpd2a.1 (ZFIN:ZDB-GENE-040724-187)
Organism: Danio rerio
Type: Gene Ontology causal activity model

Annotated activities:
- entpd2a.1 acts causally upstream of or within response to ethanol [PMID 17698255]
- entpd2a.1 acts causally upstream of or within response to copper ion [PMID 17499414]